Pathway: L-homocysteine biosynthesis
Organism: Christiangramia forsetii (strain DSM 17595 / CGMCC 1.15422 / KT0803) (Gramella forsetii)

Class: Amino-acid biosynthesis

Sub-pathway: L-homocysteine from S-adenosyl-L-homocysteine
Step 1 of 1: Adenosylhomocysteinase, gene ahcY (GFO_3067), UniProt A0M5W6, EC 3.13.2.1
  S-adenosyl-L-homocysteine + H2O = L-homocysteine + adenosine [RHEA:21708]
  Cofactors: NAD(+)
  Location: Cytoplasm
  Function: May play a key role in the regulation of the intracellular concentration of adenosylhomocysteine.
  Evidence for the pathway: by sequence model
